MNXR162694: Sphingomyelin Synthase, Formation of Sm (D18:0/24:1)

Reaction: Ceramide (homo sapiens) (MNXM1103817) + phosphatidylcholine(1+) (MNXM726687) = Diacylglycerol (homo sapiens) (MNXM738565) + Sm (D18:0/24:1), Sphingomyelin (MNXM744886)
Not balanced or not checked.

The same reaction in each source database:
- BiGG SMS13 (Sphingomyelin Synthase, Formation of Sm (D18:0/24:1)): Diacylglycerol (homo sapiens) + Sm (D18:0/24:1), Sphingomyelin = Ceramide (homo sapiens) + Phosphatidylcholine (homo sapiens)
